# hypothetical protein (PA2750)

Organism: Pseudomonas aeruginosa PAO1
Location: Unknown
Specific function: hydrolase activity, acting on ester bonds, nucleic acid binding

## Gene Ontology
Function: hydrolase activity, acting on ester bonds; nucleic acid binding